MIR1299 (Homo sapiens): relations recorded in Comparative Toxicogenomics Database

MIR1299 is affected by (-)-citrinin [PMID 30428381]; Lactic Acid [PMID 30851411]; arsenite(3-) [PMID 22728250]; ochratoxin A [PMID 30428381]; valproic acid [PMID 29154799].